Bordbar2011_TissueSpecific-Hepatocyte_MetabolicNetwork (BioModels MODEL1111070001): Vitamins & Cofactor Biosynthesis
Organism: Homo sapiens
7 reactions and 4 genes.

1. dihydrofolate reductase, EC 1.5.1.3
   7,8-Dihydrofolate + H+ + NADPH ⇌ NADP+ + 5,6,7,8-Tetrahydrofolate  (cytoplasm)
   Genes: NM_000791.3

2. formate-tetrahydrofolate ligase
   ATP + Formate + 5,6,7,8-Tetrahydrofolate ⇌ 10-Formyltetrahydrofolate + ADP + Phosphate  (cytoplasm)

3. formyltetrahydrofolate dehydrogenase
   10-Formyltetrahydrofolate + H2O + NADP+ → CO2 + H+ + NADPH + 5,6,7,8-Tetrahydrofolate  (cytoplasm)
   Genes: NM_012190.2

4. Formaldehyde activation (spontaneous)
   Formaldehyde + 5,6,7,8-Tetrahydrofolate → H2O + 5,10-Methylenetetrahydrofolate  (cytoplasm)

5. methylenetetrahydrofolate dehydrogenase (NADP), EC 1.5.1.5
   5,10-Methylenetetrahydrofolate + NADP+ ⇌ 5,10-Methenyltetrahydrofolate + NADPH  (cytoplasm)

6. methenyltetrahydrofolate cyclohydrolase, EC 1.5.1.15, 3.5.4.9
   H2O + 5,10-Methenyltetrahydrofolate ⇌ 10-Formyltetrahydrofolate + H+  (cytoplasm)

7. formate-tetrahydrofolate ligase, mitochondrial
   ATP + Formate + 5,6,7,8-Tetrahydrofolate ⇌ 10-Formyltetrahydrofolate + ADP + Phosphate  (mitochondrion)
   Genes: NM_015440.3 or NM_005956.2

Genes: NM_000791.3, NM_012190.2, NM_015440.3, NM_005956.2